leucisterol
organism not stated, Comparative Toxicogenomics Database, MeSH C532261

Leucisterol results in decreased activity of protein:
- BCHE (PMID 18787788)
